Pathway figure: Pulmonary EC dysregulation in PH
Paper: Endothelial Heterogeneity in Pulmonary Hypertension. Hanqiu Zhao, et al. Arterioscler Thromb Vasc Biol. 2026 Jan;46(1). PMC12649827, F1
Possible Homo sapiens genes, matched automatically to the figure's text: CAP1, CAP2, NOTCH4, FOXF1, NR2F2, CXCL12, KDR, VEGFA, RHO

Caption: EC dysregulation in PH has been extensively reviewed elsewhere1,6,38. Briefly, environmental stressors, mechanical forces, and genetic perturbations activate abnormal inflammatory, metabolic, and epigenetic responses in AECs. These changes promote a proliferative, anti-apoptotic, and EndoMT phenotype that contributes to vascular remodeling in PH. Hypoxia induces autophagy in capillary (Cap) ECs while promoting AEC proliferation, resulting in AECs replacement of Cap ECs during vascular remodeling. General Cap cells (gCaps or Cap1) have also been reported to reprogram into AECs in SuHx and Egln1-deficient mouse model, a process regulated by the HIF-2α/Notch4 axis. By contrast, intratracheal delivery of adeno-associated virus-Nr2f2 promotes gCaps differentiation into EphB4+ PVECs, suppressing angiogenesis and vascular development, thereby mitigating SuHx-induced PH in mouse models. In ACDMPV-PH, FOXF1 deficiency impairs gCap differentiation into aCap (Cap2) and compromises aCap survival through reduced VEGFA-KDR signaling. In pulmonary veins, group 2 PH is associated with elevated shear stress that activates Rho/Rho-kinase and EndoMT signaling pathways, disrupting PVECs tight junctions and promoting vascular remodeling. SVECs may serve as a compensatory contributor to pulmonary perfusion under obstructed conditions in PH. The solid lines represent causal connections, while the dotted lines indicate potential connections. The arrows leading to the panel borders suggest that the pathway contributes to the development of PH
